Pathway figure: Transcriptome analysis results of nuclear factor erythroid-2 related factor 2 knockdown
Paper: Effect of the Nrf2-ARE signaling pathway on biological characteristics and sensitivity to sunitinib in renal cell carcinoma. Shiliang Ji, et al. Oncol Lett. 2019 Jun;17(6):5175-5186. PMC6507454, Figure 5
Possible Homo sapiens genes, matched automatically to the figure's text: MIS12, DSN1, TREX2, FOSB, GADD45B, FOSL1, EIF2AK3, MAFF, JUND, MAFK, OPRD1, PPARA, NCOR2, CNP, CNOT3, PEX14, RBCK1, PXN, YWHAZ, CTNNB1, NEUROG1, ADD2, PHOX2A, PSIP1, SH3GL1, GAK, NMT2, PPP3CA, ALX1, CAST, EIF4B, ZBTB2, STK24, NFIC, ZNF639, PICALM, PDE10A, GOLGA3, BIRC7, IL1B, EIF4G2, DNTT, POLR2C, HNF4A, CEBPE, SUMO2, ADD1, RABEP1, IL18
